# 4-Hydroxy-2-oxopentanoate
KEGG compound C03589
Also called: 4-Hydroxy-2-oxovalerate

## Properties
- Formula: C5H8O4
- Exact mass: 132.0423
- Mol weight: 132.11

## Reactions
- Acetaldehyde + Pyruvate <=> 4-Hydroxy-2-oxopentanoate (R00750, EC 4.1.3.39)
- 2-Hydroxy-2,4-pentadienoate + H2O <=> 4-Hydroxy-2-oxopentanoate (R02601, EC 4.2.1.80)
- gamma-Oxalocrotonate + H2O <=> 4-Hydroxy-2-oxopentanoate + CO2 (R04223, EC 4.1.1.-)

## Pathways
- Phenylalanine metabolism (map00360)
- Benzoate degradation (map00362)
- Dioxin degradation (map00621)
- Xylene degradation (map00622)
- Metabolic pathways (map01100)
- Microbial metabolism in diverse environments (map01120)
- Degradation of aromatic compounds (map01220)

## Modules
- Trans-cinnamate degradation, trans-cinnamate => acetyl-CoA (M00545)
- Catechol meta-cleavage, catechol => acetyl-CoA / 4-methylcatechol => propanoyl-CoA (M00569)

## Cross-references
- PubChem: 6380
- ChEBI: 17655
- J-GLOBAL: J609.509G
